aloesone biosynthesis II (MetaCyc pathway; reactions matched in BKMS-react)

1. malonyl-CoA + H+ = hexaketide pyrone + coenzyme A + CO2 + H2O
   enzyme:  (EC 2.3.1)
   note: natural substrates
   ids: MetaCyc RXN-10725
2. malonyl-CoA + H+ = heptaketide pyrone + coenzyme A + CO2 + H2O
   enzyme:  (EC 2.3.1)
   note: The reaction was based on a literature citation and the structures were reproduced from the paper |CITS: [19348024]|. When the structures become available in pubchem and other sources, the reaction will be rechecked and balanced accordingly.; natural substrates
   ids: MetaCyc RXN-10733
3. hexaketide pyrone + D-glucopyranose = aloenin
   enzyme: no enzyme assigned
   note: natural substrates
   ids: MetaCyc RXN-10729
4. aloesone + D-glucopyranose = aloesin + H2O + H+
   enzyme:  (EC 2.4.1)
   note: natural substrates
   ids: MetaCyc RXN-10732
5. heptaketide pyrone = heptaketide pyrone intermediate
   enzyme: no enzyme assigned
   note: This is postulated reaction |CITS: [19348024]|.; natural substrates, generic
   ids: MetaCyc RXN-10730
6. H+ + heptaketide pyrone intermediate = aloesone + CO2
   enzyme: no enzyme assigned
   note: natural substrates, generic
   ids: MetaCyc RXN-10731
Gene names in square brackets are Swiss-Prot proteins with that EC number.